MNXR176152: (S)-selective hydroxynitrile lyase

Reaction: an aliphatic aldehyde or ketone + hydrogen cyanide = Aliphatic-S-hydroxynitriles
Not balanced or not checked.
EC numbers: 4.1.2.47 ((S)-hydroxynitrile lyase)

The same reaction in each source database:
- ModelSEED rxn22085 ((S)-selective hydroxynitrile lyase; (S)-HbHNL; (S)-MeHNL; (S)-cyanohydrin carbonyl-lyase (cyanide forming); (S)-cyanohydrin lyase (cyanide forming); (S)-cyanohydrin producing hydroxynitrile lyase; (S)-hydroxynitrile lyase; (S)-oxynitrilase; HbHNL; MeHNL; RXN-11731.c; hydroxynitrile lyase; oxynitrilase): Aliphatic-S-hydroxynitriles = HCN + Aliphatic-aldehydes-or-ketones
